Pathway figure: Copper distribution pathways in a generalized mammalian cell
Paper: Human copper homeostasis: a network of interconnected pathways. Svetlana Lutsenko. Curr Opin Chem Biol. 2010 Apr;14(2):211-217. PMC6365103, F1
Automatic matches of the figure's words to Homo sapiens gene names (unchecked): CCS, SOD1, STEAP3, ATP7A, ATOX1, ATP7B
Automatic matches of the figure's words to Mus musculus gene names (unchecked): Ccs, Sod1, Steap3, Atp7a, Atox1

Caption: Copper distribution pathways in a generalized mammalian cell. CTR1 accepts cooper from the extracellular copper carriers and transfers copper into cytosol; changes in copper levels induce reversible trafficking between the plasma membrane and intracellular vesicles. CTR2 is predominantly intracellular but can be found at the plasma membrane. Entering copper is either binds directly or is retrieved from CTR1/CTR2 by copper chaperones that have multiple functions; CCS distributes copper to SOD1 in cytosol and mitochondria, while Atox1 transfers copper to the secretory pathway and nucleus. An ensemble of proteins regulates copper delivery to cytochrome c oxidase (CCO) in mitochindria. Cu-ATPases transport copper to the secretory pathways for incorporation into cuproenzumes and mediate copper excretion by sequestering excess copper in vesicles. The trafficking of Cu-ATPases between these two locations is associated with phosphorylation by a kinase (indicated by stars), which increases in response to copper elevation.
